Organism: Homo sapiens
Source: Surfaceome, subclasses

Members (29):
1. ADAM10, ADAM11, ADAM12, ADAM15, ADAM17, ADAM18, ADAM19, ADAM2, ADAM20, ADAM21, ADAM22, ADAM23, ADAM28, ADAM29, ADAM30, ADAM32, ADAM33, ADAM7, ADAM8, ADAM9, ECE1, KEL, MEP1A, MEP1B, MME, MMEL1, MMP14, MMP16, PHEX

Category: 3.4.24